Reaction: (2S)-ethylmalonyl-CoA (MNXM1104259) + 2 malonyl-CoA (MNXM1106093) + 15 H(+) (MNXM1) + 7 NADPH (MNXM738702) + 5 (R)-methylmalonyl-CoA (MNXM738783) = 8 CO2 (MNXM13) + 7 NADP(+) (MNXM5) + 8 CoA (MNXM727276) + tylactone (MNXM7854) + 3 H2O (WATER)
Mass and charge balanced.
Compounds:
- (2S)-ethylmalonyl-CoA (MNXM1104259; chebi:60909), C26H37N7O19P3S, charge -5, SMILES CC[C@@H](C(=O)[O-])C(=O)SCCNC(=O)CCNC(=O)[C@H](O)C(C)(C)COP(=O)([O-])OP(=O)([O-])OC[C@H]1O[C@@H](N2C=NC3=C2N=CN=C3N)[C@H](O)[C@@H]1OP(=O)([O-])[O-]
- malonyl-CoA (MNXM1106093; chebi:57384), C24H33N7O19P3S, charge -5, SMILES CC(C)(COP(=O)([O-])OP(=O)([O-])OC[C@H]1O[C@@H](N2C=NC3=C2N=CN=C3N)[C@H](O)[C@@H]1OP(=O)([O-])[O-])[C@@H](O)C(=O)NCCC(=O)NCCSC(=O)CC(=O)[O-]
- H(+) (MNXM1; mnx:PROTON), H, charge 1, SMILES [H+]
- NADPH (MNXM738702; chebi:57783), C21H26N7O17P3, charge -4, SMILES NC(=O)C1=CN([C@@H]2O[C@H](COP(=O)([O-])OP(=O)([O-])OC[C@H]3O[C@@H](N4C=NC5=C4N=CN=C5N)[C@H](OP(=O)([O-])[O-])[C@@H]3O)[C@@H](O)[C@H]2O)C=CC1
- (R)-methylmalonyl-CoA (MNXM738783; chebi:57326), C25H35N7O19P3S, charge -5, SMILES C[C@H](C(=O)[O-])C(=O)SCCNC(=O)CCNC(=O)[C@H](O)C(C)(C)COP(=O)([O-])OP(=O)([O-])OC[C@H]1O[C@@H](N2C=NC3=C2N=CN=C3N)[C@H](O)[C@@H]1OP(=O)([O-])[O-]
- CO2 (MNXM13; chebi:16526), CO2, charge 0, SMILES O=C=O
- NADP(+) (MNXM5; chebi:58349), C21H25N7O17P3, charge -3, SMILES NC(=O)C1=CC=C[N+]([C@@H]2O[C@H](COP(=O)([O-])OP(=O)([O-])OC[C@H]3O[C@@H](N4C=NC5=C4N=CN=C5N)[C@H](OP(=O)([O-])[O-])[C@@H]3O)[C@@H](O)[C@H]2O)=C1
- CoA (MNXM727276; chebi:57287), C21H32N7O16P3S, charge -4, SMILES CC(C)(COP(=O)([O-])OP(=O)([O-])OC[C@H]1O[C@@H](N2C=NC3=C2N=CN=C3N)[C@H](O)[C@@H]1OP(=O)([O-])[O-])[C@@H](O)C(=O)NCCC(=O)NCCS
- tylactone (MNXM7854; chebi:29700), C23H38O5, charge 0, SMILES CC[C@H]1C[C@@H](C)C(=O)/C=C/C(C)=C/[C@H](C)[C@@H](CC)OC(=O)C[C@@H](O)[C@H](C)[C@H]1O
- H2O (WATER; mnx:WATER), H2O, charge 0, SMILES [H]O[H]

The same reaction in each source database:
- ModelSEED: 7 NADPH + 15 H+ + 2 Malonyl-CoA + 5 L-methylmalonyl-CoA + Ethylmalonyl-CoA = 3 H2O + 7 NADP + 8 CoA + 8 CO2 + Tylactone

Names: R06448

Source identifiers: ModelSEED rxn15615
MetaNetX MNXR173491
